Mcoln3 (MGI:MGI:1890500)
GO-CAM causal activity model. Organism: Mus musculus.

Annotated activities:
- Mcoln3 acts causally upstream of or within inner ear auditory receptor cell differentiation [PMID 12403827]
- Mcoln3 acts causally upstream of or within sensory perception of sound [MGI:MGI:1888729]
- Mcoln3 acts causally upstream of or within locomotory behavior [MGI:MGI:61341]
Other statements:
- Mcoln3 (located in cytoplasm) [PMID 12403827]
- Mcoln3 (located in plasma membrane) [PMID 12403827]